Scheme of PACAP functions, in which exogenous PACAP delivery promotes signaling pathways that support cellular survival
Recent Uses of Lipid Nanoparticles, Cell-Penetrating and Bioactive Peptides for the Development of Brain-Targeted Nanomedicines against Neurodegenerative Disorders. Yu Wu, et al. Nanomaterials (Basel). 2023 Dec;13(23). PMC10708303, F7

Scheme of PACAP functions, in which exogenous PACAP delivery promotes signaling pathways that support cellular survival. Conversely, the deficiency of PACAP leads to mitochondrial-mediated oxidative stress and neuronal apoptosis. This signaling cascade involves several key pathways, including the extracellular signal-regulated kinase (ERK) signaling pathway, also known as the ERK signaling pathway, the phosphatidylinositol 3-kinase-protein kinase B (PI3K-AKT) signaling pathway (often referred to as the AKT signaling pathway), and the phospholipase C (PLC) signaling pathway (created with BioRender)

Automatic matches of the figure's words to Homo sapiens gene names (unchecked): ADCYAP1, MZB1, BDNF, BDNF-AS, EPHB2, MAPK1, MAPK3, AKT1, AKT2, AKT3, HSPG2, PLCE1, PLCZ1, PLCB1, PLCB2, PLCB3, PLCB4, PLCD1, PLCD3, PLCD4, PLCG1, PLCG2, CREB1, CREB3, CREB5, CREB3L1, CREB3L2, CREB3L3, CREB3L4, CREM, ATF1, ATF2
